Ortholog: glutaredoxin 1
KEGG ortholog K03674
Symbol: grxA

## Functional classification
  KEGG Orthology (KO) > Brite Hierarchies > Protein families: genetic information processing > Chaperones and folding catalysts
  Chaperones and folding catalysts > Protein folding catalysts > Protein disulfide isomerase

## Genes in model organisms
  Escherichia coli K-12 MG1655: grxA

## Cross-references
  COG: COG0695

## References
  Stroher E and Millar AH. The biological roles of glutaredoxins. Biochem J 446:333-48 (2012) PMID:22928493
  Saaranen MJ et al. The C-terminal active site cysteine of Escherichia coli glutaredoxin 1 determines the glutathione specificity of the second step of peptide deglutathionylation. Antioxid Redox Signal 11:1819-28 (2009) PMID:19361272
